# mmu-miR-99a-5p

Organism: Mus musculus
Source: miRTarBase
Content: experimentally tested microRNA to target interactions; genes are those of the organism named

Repressed targets with strong evidence (2):
- Ppp2r5a (protein phosphatase 2, regulatory subunit B', alpha): Luciferase reporter assay, Western blotting, qRT-PCR (site GGAGCAGCACAGGCCACGGGUG); PMID 37081566
- Smarca5 (SNF2 related chromatin remodeling ATPase 5): Luciferase reporter assay, qRT-PCR, Western blot (site UUUACGGGUC); PMID 24365598

Weak evidence from HITS-CLIP, PMID 21258322 (3):
Slc35d2, Comp, Asxl2

Weak evidence from HITS-CLIP, PMID 23597149 (1):
Grik3
